MNXR179127: pyrimidine phosphatase

Reaction: 5-Amino-6--5-phosphoribitylaminouracil + H2O = 4-(1-D-Ribitylamino)-5-aminouracil + phosphate
Not balanced or not checked.
Compounds:
- 5-Amino-6--5-phosphoribitylaminouracil (MNXM1365375; seedM:cpd02720), C9H15N4O9P, charge -2, SMILES NC1C(=O)NC(=O)N=C1NC[C@H](O)[C@H](O)[C@H](O)COP(=O)([O-])[O-]
- H2O (WATER; mnx:WATER), H2O, charge 0, SMILES [H]O[H]
- 4-(1-D-Ribitylamino)-5-aminouracil (MNXM737104; seedM:cpd29668)
- phosphate (MNXM9; chebi:43474), HO4P, charge -2, SMILES [H]OP(=O)([O-])[O-]

The same reaction in each source database:
- ModelSEED rxn30054 (pyrimidine phosphatase; 5-Amino-6-(1-D-ribitylamino)uracil synthase; PMDPHT): H2O + 5-Amino-6--5-phosphoribitylaminouracil = Phosphate + 4-(1-D-Ribitylamino)-5-aminouracil
- ModelSEED rxn35471 (5-Amino-6-(1-D-ribitylamino)uracil synthase; R_AUS; pyrimidine phosphatase): H2O + 5-Amino-6--5-phosphoribitylaminouracil = Phosphate + 4-(1-D-Ribitylamino)-5-aminouracil
